# AP1 adaptor complex

Organism: Homo sapiens

## Subunits
AP-1 complex subunit beta-1 (AP1B1, UniProt Q10567). Subunit of clathrin-associated adaptor protein complex 1 that plays a role in protein sorting in the late-Golgi/trans-Golgi network (TGN) and/or endosomes. The AP complexes mediate both the recruitment of clathrin to membranes and the recognition of sorting signals within the cytosolic tails of transmembrane cargo molecules.
AP-1 complex subunit gamma-1 (AP1G1, UniProt O43747). Subunit of clathrin-associated adaptor protein complex 1 that plays a role in protein sorting in the late-Golgi/trans-Golgi network (TGN) and/or endosomes. The AP complexes mediate both the recruitment of clathrin to membranes and the recognition of sorting signals within the cytosolic tails of transmembrane cargo molecules.
AP-1 complex subunit gamma-like 2 (AP1G2, UniProt O75843). May function in protein sorting in late endosomes or multivesucular bodies (MVBs). Involved in MVB-assisted maturation of hepatitis B virus (HBV).
AP-1 complex subunit mu-1 (AP1M1, UniProt Q9BXS5). Subunit of clathrin-associated adaptor protein complex 1 that plays a role in protein sorting in the trans-Golgi network (TGN) and endosomes. The AP complexes mediate the recruitment of clathrin to membranes and the recognition of sorting signals within the cytosolic tails of transmembrane cargo molecules.
AP-1 complex subunit mu-2 (AP1M2, UniProt Q9Y6Q5). Subunit of clathrin-associated adaptor protein complex 1 that plays a role in protein sorting in the trans-Golgi network (TGN) and endosomes. The AP complexes mediate the recruitment of clathrin to membranes and the recognition of sorting signals within the cytosolic tails of transmembrane cargo molecules.
AP-1 complex subunit sigma-1A (AP1S1, UniProt P61966). Subunit of clathrin-associated adaptor protein complex 1 that plays a role in protein sorting in the late-Golgi/trans-Golgi network (TGN) and/or endosomes. The AP complexes mediate both the recruitment of clathrin to membranes and the recognition of sorting signals within the cytosolic tails of transmembrane cargo molecules.
AP-1 complex subunit sigma-2 (AP1S2, UniProt P56377). Subunit of clathrin-associated adaptor protein complex 1 that plays a role in protein sorting in the late-Golgi/trans-Golgi network (TGN) and/or endosomes. The AP complexes mediate both the recruitment of clathrin to membranes and the recognition of sorting signals within the cytosolic tails of transmembrane cargo molecules.
AP-1 complex subunit sigma-3 (AP1S3, UniProt Q96PC3). Subunit of clathrin-associated adaptor protein complex 1 that plays a role in protein sorting in the late-Golgi/trans-Golgi network (TGN) and/or endosomes. The AP complexes mediate both the recruitment of clathrin to membranes and the recognition of sorting signals within the cytosolic tails of transmembrane cargo molecules. Involved in TLR3 trafficking (PubMed:24791904).